Reaction: H(+) [side 1] + 1-octadecanoyl-2-(9Z,12Z)-octadecadienoyl-sn-glycero-3-phosphocholine [side 2] + ADP [side 1] + phosphate [side 1] = 1-octadecanoyl-2-(9Z,12Z)-octadecadienoyl-sn-glycero-3-phosphocholine [side 1] + ATP [side 1] + H2O [side 1]
Mass and charge balanced. Transport between compartments.
Compounds:
- H(+) (MNXM1; mnx:PROTON), H, charge 1, SMILES [H+]
- 1-octadecanoyl-2-(9Z,12Z)-octadecadienoyl-sn-glycero-3-phosphocholine (MNXM32533; chebi:84822), C44H84NO8P, charge 0, SMILES CCCCC/C=C\C/C=C\CCCCCCCC(=O)O[C@H](COC(=O)CCCCCCCCCCCCCCCCC)COP(=O)([O-])OCC[N+](C)(C)C
- ADP (MNXM40333; chebi:456216), C10H12N5O10P2, charge -3, SMILES NC1=NC=NC2=C1N=CN2[C@@H]1O[C@H](COP(=O)([O-])OP(=O)([O-])[O-])[C@@H](O)[C@H]1O
- phosphate (MNXM9; chebi:43474), HO4P, charge -2, SMILES [H]OP(=O)([O-])[O-]
- ATP (MNXM3; chebi:30616), C10H12N5O13P3, charge -4, SMILES NC1=NC=NC2=C1N=CN2[C@@H]1O[C@H](COP(=O)([O-])OP(=O)([O-])OP(=O)([O-])[O-])[C@@H](O)[C@H]1O
- H2O (WATER; mnx:WATER), H2O, charge 0, SMILES [H]O[H]

The same reaction in each source database:
- ModelSEED: H2O [inside] + ATP [inside] + 1-18:0-2-18:2-phosphatidylcholine [inside] = ADP [inside] + Phosphate [inside] + H+ [inside] + 1-18:0-2-18:2-phosphatidylcholine [outside]

Names: Mg2+-ATPase; 3.6.3.1-RXN.ce.metaexp.CPD-8279_CPD-8279; ATP phosphohydrolase (phospholipid-flipping); aminophospholipid-transporting ATPase; flippase; phospholipid-translocating ATPase
EC numbers: 3.6.3.1 (Transferred entry: 7.6.2.1)
Source identifiers: ModelSEED rxn18241
MetaNetX MNXR174568
